MNXR144815: alpha-Methyl-D-glucoside transport via proton symport

Reaction: PMF [side 1] + methyl alpha-D-glucopyranoside [side 1] = PMF [side 2] + methyl alpha-D-glucopyranoside [side 2]
Mass and charge balanced. Transport between compartments.

The same reaction in each source database:
- ModelSEED rxn12524 (alpha-Methyl-D-glucoside transport via proton symport): H+ [outside] + alpha-Methyl-D-glucoside [outside] = H+ [inside] + alpha-Methyl-D-glucoside [inside]
